Organism: Dictyostelium discoideum
Source: Gene Ontology annotations (dictyBase)

Targets (5):
- pkgB (P28178), SGK family protein kinase: target of cAMP-dependent protein kinase regulator activity, direct assay, PMID 26424797
- pkbA (P54644), AKT family protein kinase: target of cAMP-dependent protein kinase regulator activity, direct assay, PMID 26424797
- gskA (P51136), GSK family protein kinase: target of protein phosphatase regulator activity, direct assay, PMID 18673380
- rasC (P32253), Ras GTPase: target of GTPase regulator activity, direct assay, during or as part of cellular response to cAMP, PMID 26424797
- rasD (P03967), Ras GTPase: target of GTPase regulator activity, direct assay, during or as part of cellular response to cAMP, PMID 26424797

Protein: psrA
Regulator gene: DDB_G0280469, protein phosphatase 2A regulatory subunit
